Pathway figure: Immunotherapy and radiation for high-grade glioma: a narrative review
Paper: Immunotherapy and radiation for high-grade glioma: a narrative review. Kareem R. Fakhoury, et al. Transl Cancer Res. 2021 May;10(5):2537-2570. PMC8797698, F1
Candidate Homo sapiens genes, from OCR of the figure and alias matching: AHR, CD4, ARNT, IDO1, IL10, FOXP3, TBK1, IRF3, IRF7

Caption: Mechanisms of immune reactions and therapeutic targets in glioblastoma (GBM). GBM cells, tumor-resident dendritic cells (DCs) and myeloid-derived suppressor cells (MDSC) express indoleamine-2,3-dioxygenase 1 (IDO1). IDO1 expression is regulated by the JAK/STAT and NF-κB pathways, which is induced by IFN-γ and TGF-β-receptor activation, respectively. IDO1 is a cytoplasmic enzyme that metabolizes tryptophan (Trp) to kynurenine (Kyn). Within the GBM cell, Kyn complexes with the aryl hydrocarbon receptor (Ahr), cytoplasmically, facilitating the nuclear translocation and further docking with aryl hydrocarbon receptor nuclear translocator (ARNT) to transcriptionally regulate IL-6, acting as an autocrine loop that amplifies and sustains IDO1 expression. Simultaneously, extracellular Kyn suppresses T effector responses while activating regulatory T cell (Treg; CD4+CD25+FoxP3+) function through a presumably overlapping mechanism. IDO1 directly activates NF-kB signaling which maintains and/or upregulates TGF-β expression. Increased TGF-β levels upregulate CTLA-4 and GITR expression by Treg. CTLA-4 interacts with B7.1 (CD80) and B7.2 (CD86) on DC, resulting in the induction of IDO1 (in DC) and commensurate downregulation of antigen presentation to T cells. Both GBM and MDSC express TGF-b, which synergizes with PD-L1 to suppress the T cell effector response via interaction with PD-1. Moreover, interleukin-10 (IL-10)- and prostaglandin E2 (PGE2)-expressing MDSC act on their cognate receptors expressed by GBM to ramify JAK/STAT and NK-κB-mediated signaling. DNA released by dead/dying GBM cells is phagocytized by resident DC to activate the STING pathway leading to type 1 interferon (α/β) expression, supporting increased effectiveness of anti-GBM immunity. PD-1 is highly expressed by tumor-infiltrating cytotoxic T cells and PD-L1 is upregulated on cancer/stromal cells in response to T-cell-secreted IFN-γ. Blocking the interaction of PD-1-expressing T cells with PD-L1 leads to increased effector function and enhanced GBM immunity. Targets for immunomodulation are shown in red. Note: Although IDO1 expression and signaling are shown in GBM cells, shared signaling patterns are presumed to be present in DC and MDSC as well. TCON: conventional CD4+FoxP3− T cell; TREG: regulatory CD4+FoxP3+ T cell; TC: cytotoxic CD8+ T cell; INCBO24360/NLG919: inhibitors of IDO1; PS1145: inhibitor of the NF-κB pathway; TRX518: humanized monoclonal agonistic antibody for GITR; Ipilimumab: humanized monoclonal antibody for CTLA-4; LY2109761: TGF-β receptor kinase inhibitor; MK-3475/MDX-1106: humanized monoclonal antibodies to PD-1; MEDI4736/MPDL3280A: humanized monoclonal antibodies to PD-L1; Anti-Gr1: mSC-depleting antibody; Daclizumab: humanized anti-CD25 (IL-2Ra); STING: stimulator of interferon genes; TBK1: TANK-binding kinase 1; IRF3/7: interferon regulatory factor 3/7; STAT3: signal transducer and activator of transcription 3. Reprinted from Binder et al. () (https://www.tandfonline.com/doi/full/10.1080/2162402X.2015.1082027?scroll=top&needAccess=true) without changes under the terms of the Creative Commons Attribution License.
